imidazole-4-acetaldehyde (Homo sapiens): relations recorded in Recon X
Pathway Commons derived these pairs by rule from the database's reactions. Any PMIDs belong to those reactions, and may not test the pair.

imidazole-4-acetaldehyde is produced from histaminium [PMID 8920635, 9653080, 10344773, 15035803, 19764817].
imidazole-4-acetaldehyde is used to produce imidazol-4-ylacetate [PMID 2071588].